Mechanism of the phosphatidylinositol 3-kinase (PI3K)/protein kinase B (AKT)/mammalian target of rapamycin (mTOR) pathway
Combination Therapy and Nanoparticulate Systems: Smart Approaches for the Effective Treatment of Breast Cancer. Shivaprasad Gadag, et al. Pharmaceutics. 2020 Jun;12(6):524. PMC7355786, F3

Schematic representation of the mechanism of the phosphatidylinositol 3-kinase (PI3K)/protein kinase B (AKT)/mammalian target of rapamycin (mTOR) pathway. PI3K—phosphatidylinositol 3-kinase, PIP—phosphatidylinositol–3,4,5-trisphosphate, PTEN—phosphatase and tensin homolog, PDK—phosphoinositide-dependent protein kinase, AKT—a serine/threonine-specific protein kinase, TSC—tuberous sclerosis protein, Rheb—Ras homolog enriched in brain, MTORC1—mammalian target of rapamycin complex-1, RAF—an acronym for rapidly accelerated fibrosarcoma, MEK—mitogen-activated protein kinase.

Text mining of the figure suggests these Homo sapiens genes: PDK1, PTEN, TSC2, TSC1, RHEB
